SLC2A4 (solute carrier family 2 (facilitated glucose transporter), member 4)
Signalling relations curated in SPIKE. Organism: Homo sapiens.

Upstream: MEF2A activates (+) SLC2A4 by transcription regulation [Armoni 2007, PMID 17317207]
Upstream: PPARG inhibits (-) SLC2A4 by transcription regulation [Armoni 2007, PMID 17317207]
Upstream: NFIC regulates (effect not stated) SLC2A4 by transcription regulation [Wasserman 1998, PMID 9571041]
Interacts with: DAXX (Y2H) [PMID 11842083, 17145710]; UBE2I (IP) [PMID 16713569]; AKT2 [PMID 11500317]